Trip12: innate immunity interactions
Curated in InnateDB. Organism: Mus musculus.

Complex of 20 interactors (physical association). pull down, B cell, B-lymphoma cell line, PMID 21186367